An enzyme

[Reaction]
- acyl-CoA + O2 = trans-2,3-dehydroacyl-CoA + H2O2

[Reactions in KEGG]
- Butanoyl-CoA + FAD <=> FADH2 + Crotonoyl-CoA (R01175)
- Palmitoyl-CoA + FAD <=> trans-Hexadec-2-enoyl-CoA + FADH2 (R01279)
- Octanoyl-CoA + FAD <=> trans-Oct-2-enoyl-CoA + FADH2 (R03777)
- Lauroyl-CoA + FAD <=> 2-trans-Dodecenoyl-CoA + FADH2 (R03857)
- Tetradecanoyl-CoA + FAD <=> trans-Tetradec-2-enoyl-CoA + FADH2 (R03990)
- Hexanoyl-CoA + FAD <=> trans-Hex-2-enoyl-CoA + FADH2 (R04751)
- Decanoyl-CoA + FAD <=> trans-Dec-2-enoyl-CoA + FADH2 (R04754)
- OPC8-CoA + FAD <=> trans-2-Enoyl-OPC8-CoA + FADH2 (R07888)
- OPC6-CoA + FAD <=> trans-2-Enoyl-OPC6-CoA + FADH2 (R07892)
- OPC4-CoA + FAD <=> trans-2-Enoyl-OPC4-CoA + FADH2 (R07896)
- Propanoyl-CoA + Oxygen <=> Propenoyl-CoA + Hydrogen peroxide (R12356)
- Acyl-CoA + Oxygen <=> trans-2,3-Dehydroacyl-CoA + Hydrogen peroxide (R00388)
- (6Z,9Z,12Z,15Z,18Z,21Z)-Tetracosahexaenoyl-CoA + Oxygen <=> (2E,6Z,9Z,12Z,15Z,18Z,21Z)-Tetracosaheptaenoyl-CoA + Hydrogen peroxide (R07934)
- (6Z,9Z,12Z,15Z,18Z)-Tetracosapentaenoyl-CoA + Oxygen <=> (2E,6Z,9Z,12Z,15Z,18Z)-Tetracosahexaenoyl-CoA + Hydrogen peroxide (R07950)

[Substrates]
- acyl-CoA; O2

[Products]
- trans-2,3-dehydroacyl-CoA; H2O2

[Pathways]
- Fatty acid degradation (map00071)
- beta-Alanine metabolism (map00410)
- alpha-Linolenic acid metabolism (map00592)
- Propanoate metabolism (map00640)
- Biosynthesis of unsaturated fatty acids (map01040)
- Metabolic pathways (map01100)
- Biosynthesis of secondary metabolites (map01110)

Name of this enzyme: acyl-CoA oxidase
EC 1.3.3.6
Class: Oxidoreductases > Acting on the CH-CH group of donors > With oxygen as acceptor
Systematic name: acyl-CoA:oxygen 2-oxidoreductase
Also called: fatty acyl-CoA oxidase; acyl coenzyme A oxidase; fatty acyl-coenzyme A oxidase

[Comment]
- A flavoprotein (FAD). Acts on CoA derivatives of fatty acids with chain lengths from 8 to 18.

[Orthologs]
- acyl-CoA oxidase (ACOX1_3, POX1, K00232): human ACOX1, ACOX3; budding yeast POX1; Arabidopsis ACX3, ACX6, ACX5, AT3G06690, ACX4, ACX1, ACX2

[History]
- EC 1.3.3.6 created 1986

[References]
- Kawaguchi A et al. Stereochemistry of dehydrogenation catalyzed by Acyl-CoA oxidase. J Biochem (Tokyo) 88:1481-6 (1980) PMID:7462191
- Osumi T et al. Purification and properties of acyl-CoA oxidase from rat liver. J Biochem (Tokyo) 87:1735-46 (1980) PMID:7400120
